MNXR105899: Y+LAT2 Utilized transport

Reaction: Na(+) (MNXM27) [side 1] + L-isoleucine (MNXM728337) [side 1] + L-arginine (MNXM739527) [side 2] = Na(+) (MNXM27) [side 2] + L-isoleucine (MNXM728337) [side 2] + L-arginine (MNXM739527) [side 1]
Mass and charge balanced. Transport between compartments.

The same reaction in each source database:
- BiGG r1988 (Y+LAT2 Utilized transport): L-Isoleucine [cytosol] + Sodium [cytosol] + L-Arginine [extracellular] = L-Arginine [cytosol] + L-Isoleucine [extracellular] + Sodium [extracellular]
- VMH r1988: Sodium [extracellular] + L-arginine [cytosol] + L-isoleucine [extracellular] => Sodium [cytosol] + L-arginine [extracellular] + L-isoleucine [cytosol]
